Pathway: chorismate biosynthesis
Organism: Lodderomyces elongisporus (strain ATCC 11503 / CBS 2605 / JCM 1781 / NBRC 1676 / NRRL YB-4239) (Yeast) (Saccharomyces elongisporus)

Class: Metabolic intermediate biosynthesis

Sub-pathway: chorismate from D-erythrose 4-phosphate and phosphoenolpyruvate
Step 2 of 7: Pentafunctional AROM polypeptide 1, gene ARO1-1, UniProt A5H2Q8, EC 4.2.3.4, 2.5.1.19, 2.7.1.71, 4.2.1.10, 1.1.1.25
  7-phospho-2-dehydro-3-deoxy-D-arabino-heptonate = 3-dehydroquinate + phosphate [RHEA:21968]
  3-dehydroquinate = 3-dehydroshikimate + H2O [RHEA:21096]
  shikimate + NADP(+) = 3-dehydroshikimate + NADPH + H(+) [RHEA:17737]
  shikimate + ATP = 3-phosphoshikimate + ADP + H(+) [RHEA:13121]
  3-phosphoshikimate + phosphoenolpyruvate = 5-O-(1-carboxyvinyl)-3-phosphoshikimate + phosphate [RHEA:21256]
  Cofactors: Zn(2+)
  Location: Cytoplasm
  Function: The AROM polypeptide catalyzes 5 consecutive enzymatic reactions in prechorismate polyaromatic amino acid biosynthesis.
  Evidence for the pathway: by sequence model
Step 2 of 7: Pentafunctional AROM polypeptide 2, gene ARO1-2, UniProt A5H2P4, EC 4.2.3.4, 2.5.1.19, 2.7.1.71, 4.2.1.10, 1.1.1.25
  7-phospho-2-dehydro-3-deoxy-D-arabino-heptonate = 3-dehydroquinate + phosphate [RHEA:21968]
  3-dehydroquinate = 3-dehydroshikimate + H2O [RHEA:21096]
  shikimate + NADP(+) = 3-dehydroshikimate + NADPH + H(+) [RHEA:17737]
  shikimate + ATP = 3-phosphoshikimate + ADP + H(+) [RHEA:13121]
  3-phosphoshikimate + phosphoenolpyruvate = 5-O-(1-carboxyvinyl)-3-phosphoshikimate + phosphate [RHEA:21256]
  Cofactors: Zn(2+)
  Location: Cytoplasm
  Function: The AROM polypeptide catalyzes 5 consecutive enzymatic reactions in prechorismate polyaromatic amino acid biosynthesis.
  Evidence for the pathway: by sequence model
Step 3 of 7: Pentafunctional AROM polypeptide 1, gene ARO1-1, UniProt A5H2Q8, EC 4.2.3.4, 2.5.1.19, 2.7.1.71, 4.2.1.10, 1.1.1.25
  7-phospho-2-dehydro-3-deoxy-D-arabino-heptonate = 3-dehydroquinate + phosphate [RHEA:21968]
  3-dehydroquinate = 3-dehydroshikimate + H2O [RHEA:21096]
  shikimate + NADP(+) = 3-dehydroshikimate + NADPH + H(+) [RHEA:17737]
  shikimate + ATP = 3-phosphoshikimate + ADP + H(+) [RHEA:13121]
  3-phosphoshikimate + phosphoenolpyruvate = 5-O-(1-carboxyvinyl)-3-phosphoshikimate + phosphate [RHEA:21256]
  Cofactors: Zn(2+)
  Location: Cytoplasm
  Evidence for the pathway: by sequence model
Step 3 of 7: Pentafunctional AROM polypeptide 2, gene ARO1-2, UniProt A5H2P4, EC 4.2.3.4, 2.5.1.19, 2.7.1.71, 4.2.1.10, 1.1.1.25
  7-phospho-2-dehydro-3-deoxy-D-arabino-heptonate = 3-dehydroquinate + phosphate [RHEA:21968]
  3-dehydroquinate = 3-dehydroshikimate + H2O [RHEA:21096]
  shikimate + NADP(+) = 3-dehydroshikimate + NADPH + H(+) [RHEA:17737]
  shikimate + ATP = 3-phosphoshikimate + ADP + H(+) [RHEA:13121]
  3-phosphoshikimate + phosphoenolpyruvate = 5-O-(1-carboxyvinyl)-3-phosphoshikimate + phosphate [RHEA:21256]
  Cofactors: Zn(2+)
  Location: Cytoplasm
  Function: The AROM polypeptide catalyzes 5 consecutive enzymatic reactions in prechorismate polyaromatic amino acid biosynthesis.
  Evidence for the pathway: by sequence model
Step 4 of 7: Pentafunctional AROM polypeptide 1, gene ARO1-1, UniProt A5H2Q8, EC 4.2.3.4, 2.5.1.19, 2.7.1.71, 4.2.1.10, 1.1.1.25
  7-phospho-2-dehydro-3-deoxy-D-arabino-heptonate = 3-dehydroquinate + phosphate [RHEA:21968]
  3-dehydroquinate = 3-dehydroshikimate + H2O [RHEA:21096]
  shikimate + NADP(+) = 3-dehydroshikimate + NADPH + H(+) [RHEA:17737]
  shikimate + ATP = 3-phosphoshikimate + ADP + H(+) [RHEA:13121]
  3-phosphoshikimate + phosphoenolpyruvate = 5-O-(1-carboxyvinyl)-3-phosphoshikimate + phosphate [RHEA:21256]
  Cofactors: Zn(2+)
  Location: Cytoplasm
  Function: The AROM polypeptide catalyzes 5 consecutive enzymatic reactions in prechorismate polyaromatic amino acid biosynthesis.
  Evidence for the pathway: by sequence model
Step 4 of 7: Pentafunctional AROM polypeptide 2, gene ARO1-2, UniProt A5H2P4, EC 4.2.3.4, 2.5.1.19, 2.7.1.71, 4.2.1.10, 1.1.1.25
  7-phospho-2-dehydro-3-deoxy-D-arabino-heptonate = 3-dehydroquinate + phosphate [RHEA:21968]
  3-dehydroquinate = 3-dehydroshikimate + H2O [RHEA:21096]
  shikimate + NADP(+) = 3-dehydroshikimate + NADPH + H(+) [RHEA:17737]
  shikimate + ATP = 3-phosphoshikimate + ADP + H(+) [RHEA:13121]
  3-phosphoshikimate + phosphoenolpyruvate = 5-O-(1-carboxyvinyl)-3-phosphoshikimate + phosphate [RHEA:21256]
  Cofactors: Zn(2+)
  Location: Cytoplasm
  Evidence for the pathway: by sequence model
Step 5 of 7: Pentafunctional AROM polypeptide 1, gene ARO1-1, UniProt A5H2Q8, EC 4.2.3.4, 2.5.1.19, 2.7.1.71, 4.2.1.10, 1.1.1.25
  7-phospho-2-dehydro-3-deoxy-D-arabino-heptonate = 3-dehydroquinate + phosphate [RHEA:21968]
  3-dehydroquinate = 3-dehydroshikimate + H2O [RHEA:21096]
  shikimate + NADP(+) = 3-dehydroshikimate + NADPH + H(+) [RHEA:17737]
  shikimate + ATP = 3-phosphoshikimate + ADP + H(+) [RHEA:13121]
  3-phosphoshikimate + phosphoenolpyruvate = 5-O-(1-carboxyvinyl)-3-phosphoshikimate + phosphate [RHEA:21256]
  Cofactors: Zn(2+)
  Location: Cytoplasm
  Evidence for the pathway: by sequence model
Step 5 of 7: Pentafunctional AROM polypeptide 2, gene ARO1-2, UniProt A5H2P4, EC 4.2.3.4, 2.5.1.19, 2.7.1.71, 4.2.1.10, 1.1.1.25
  7-phospho-2-dehydro-3-deoxy-D-arabino-heptonate = 3-dehydroquinate + phosphate [RHEA:21968]
  3-dehydroquinate = 3-dehydroshikimate + H2O [RHEA:21096]
  shikimate + NADP(+) = 3-dehydroshikimate + NADPH + H(+) [RHEA:17737]
  shikimate + ATP = 3-phosphoshikimate + ADP + H(+) [RHEA:13121]
  3-phosphoshikimate + phosphoenolpyruvate = 5-O-(1-carboxyvinyl)-3-phosphoshikimate + phosphate [RHEA:21256]
  Cofactors: Zn(2+)
  Location: Cytoplasm
  Evidence for the pathway: by sequence model
Step 6 of 7: Pentafunctional AROM polypeptide 1, gene ARO1-1, UniProt A5H2Q8, EC 4.2.3.4, 2.5.1.19, 2.7.1.71, 4.2.1.10, 1.1.1.25
  7-phospho-2-dehydro-3-deoxy-D-arabino-heptonate = 3-dehydroquinate + phosphate [RHEA:21968]
  3-dehydroquinate = 3-dehydroshikimate + H2O [RHEA:21096]
  shikimate + NADP(+) = 3-dehydroshikimate + NADPH + H(+) [RHEA:17737]
  shikimate + ATP = 3-phosphoshikimate + ADP + H(+) [RHEA:13121]
  3-phosphoshikimate + phosphoenolpyruvate = 5-O-(1-carboxyvinyl)-3-phosphoshikimate + phosphate [RHEA:21256]
  Cofactors: Zn(2+)
  Location: Cytoplasm
  Evidence for the pathway: by sequence model
Step 6 of 7: Pentafunctional AROM polypeptide 2, gene ARO1-2, UniProt A5H2P4, EC 4.2.3.4, 2.5.1.19, 2.7.1.71, 4.2.1.10, 1.1.1.25
  7-phospho-2-dehydro-3-deoxy-D-arabino-heptonate = 3-dehydroquinate + phosphate [RHEA:21968]
  3-dehydroquinate = 3-dehydroshikimate + H2O [RHEA:21096]
  shikimate + NADP(+) = 3-dehydroshikimate + NADPH + H(+) [RHEA:17737]
  shikimate + ATP = 3-phosphoshikimate + ADP + H(+) [RHEA:13121]
  3-phosphoshikimate + phosphoenolpyruvate = 5-O-(1-carboxyvinyl)-3-phosphoshikimate + phosphate [RHEA:21256]
  Cofactors: Zn(2+)
  Location: Cytoplasm
  Evidence for the pathway: by sequence model
